YCR101C (SGD:S000000698)
Organism: Saccharomyces cerevisiae S288C
Type: Gene Ontology causal activity model

Annotated activities:
- YCR101C has no recorded biological process [GO_REF:0000015]
- YCR101C has no recorded molecular function [GO_REF:0000015]
Other statements:
- YCR101C (located in fungal-type vacuole) [PMID 26928762]
- YCR101C (located in membrane) [PMID 11935221]